Kinetic measurements of one enzymatic reaction
Rattus norvegicus: 3alpha-hydroxysteroid dehydrogenase (A-specific) (EC 1.1.1.213), Akr1c9 (P23457). Source: Molecular cloning of a novel type of rat cytoplasmic 17beta-hydroxysteroid dehydrogenase distinct from the type 5 isozyme (PMID 16788056).
  forward direction; tissue liver; rate law Michaelis-Menten; recombinant; pH 7.4, 25 °C; kcat 0.4 s^-1, Km(6-tert-Butyl-2,3-epoxy-5-cyclohexene-1,4-dione) 2.3e-05 M, concentration(NADPH) 0.0001 M
  reverse direction; tissue liver; rate law Michaelis-Menten; recombinant; pH 7.4, 25 °C; concentration(NADP+) 0.001 M, kcat 0.1017 s^-1, Km(6-tert-Butyl-2,3-epoxy-4(S)-hydroxy-5-cyclohexene-1-one) 3.6e-06 M
Rattus norvegicus: 3alpha-hydroxysteroid dehydrogenase (A-specific) (EC 1.1.1.213), Akr1c9 (P23457). Source: Purification and some properties of two enzymes from rat liver cytosol that catalyze carbonyl reduction of 6-tert-butyl-2, 3-epoxy-5-cyclohexene-1,4-dione, a metabolite of 3-tert-butyl-4-hydroxyanisole (PMID 9882448).
  forward direction; tissue liver; rate law Michaelis-Menten; pH 6, 30 °C; Km(6-tert-Butyl-2,3-epoxy-5-cyclohexene-1,4-dione) 2.9e-05 M, Vmax 0.0001343 katal g^-1, concentration(6-tert-Butyl-2,3-epoxy-5-cyclohexene-1,4-dione) 0.001 M, concentration(NADPH) 0.00016 M
  forward direction; tissue liver; rate law Michaelis-Menten; pH 6, 30 °C; concentration(6-tert-Butyl-2,3-epoxy-5-cyclohexene-1,4-dione) 0.0002 M, Km(NADPH) 9.2e-05 M

Reaction: H+ + NADPH + 6-tert-Butyl-2,3-epoxy-5-cyclohexene-1,4-dione <-> NADP+ + 6-tert-Butyl-2,3-epoxy-4(S)-hydroxy-5-cyclohexene-1-one (SABIO-RK)